Pathway figure: Brain-derived neurotrophic factor (BDNF) gene and stimulated intracellular signaling cascades after activation of tropomyosin-related kinase (Trk)B
Paper: Functional interactions between steroid hormones and neurotrophin BDNF. Tadahiro Numakawa, et al. World J Biol Chem. 2010 May 26;1(5):133-143. PMC3083963, F1
Text mining of the figure suggests these Homo sapiens genes: BDNF, SHE, GRB2, GAB1

Caption: Brain-derived neurotrophic factor (BDNF) gene and stimulated intracellular signaling cascades after activation of tropomyosin-related kinase (Trk)B. A: Mouse and rat BDNF genes (we referred to the description by Aid et al[]). Each BDNF transcript is comprised of one of eight 5’ untranslated exons (exon I-VIII) and the common 3’ protein coding exon IX; B: Intracellular signaling after TrkB activation. Following BDNF binding, TrkB dimerization and its phosphorylation at intracellular tyrosine residues occur. Then, the activated TrkB stimulates three main signaling pathways: (1) mitogen-activated protein kinase/extracellular signal-regulated kinase (MAPK/ERK); (2) phosphatidylinositol 3-kinase (PI3K); and (3) phospholipase Cγ (PLCγ) pathways. MAPK pathway, in which MAPK/ERK kinase (MEK) is involved, plays a role in the neuronal differentiation and outgrowth. PI3K signaling promotes neuronal survival via Ras or GRB-associated binder 1 (Gab1). Following PLCγ activation, inositol-1,4,5-trisphosphate (IP3) and diacylglycerol (DAG) are both produced. DAG activates protein kinase C (PKC), which is important for regulation of synaptic plasticity. Meanwhile, IP3 increases intracellular Ca2+ concentration via IP3 receptors on the endoplasmic reticulum (ER), resulting in activation of Ca2+/calmodulin (CaM)-dependent protein kinase including CaMKII, CaMKK, and CaMKI. These MAPK/ERK, PI3K, and PLCγ pathways can regulate gene transcription.
